Kinetic measurements of one enzymatic reaction
Arabidopsis thaliana: With NAD(+) or NADP(+) as acceptor (EC 1.1.1), AKR4C9 (Q0PGJ6). Source: NADPH-dependent reductases involved in the detoxification of reactive carbonyls in plants (PMID 21169366).
  - forward direction; rate law Michaelis-Menten; recombinant; pH 7; Km(trans-2-Nonenal) 0.00167 M, kcat/Km(trans-2-Nonenal) 4730 M^-1 s^-1, kcat 7.9 s^-1, concentration(NADPH) 0.0001 M
Arabidopsis thaliana: With NAD(+) or NADP(+) as acceptor (EC 1.1.1), ChlADR1 (Q9FZ42). Source: NADPH-dependent reductases involved in the detoxification of reactive carbonyls in plants (PMID 21169366).
  - forward direction; rate law Michaelis-Menten; recombinant; pH 7; kcat/Km(trans-2-Nonenal) 100 M^-1 s^-1, concentration(NADPH) 0.0001 M, kcat 7.3 s^-1, Km(trans-2-Nonenal) 0.07 M

Reaction: H+ + NADPH + trans-2-Nonenal <-> NADP+ + trans-2-Nonenol (SABIO-RK)